Organism: Mus musculus

Receptors in cell-cell communication lists:
- Cd177 (CD177 antigen): listed by ConnectomeDB2025; inferred from the human pair; PMID 30236159

Ligand: Prtn3
Protein name: Myeloblastin